Text mining of the figure suggests these Homo sapiens genes: PRRX1, YTHDC1, RBMS3, SMAD3, KIF23, FOXM1, GSK3B

Caption: The role of EMT in TNBC metastasis. EMT is a factor in the migration, invasion, and development of TNBC cells. Genes or proteins that control EMT are correlated with the appropriate signaling pathway. The figure was created using BioRender.com
Paper: The mechanism underlying metastasis in triple-negative breast cancer: focusing on the interplay between ferroptosis, epithelial-mesenchymal transition, and non-coding RNAs. Ziyi Chen, et al. Front Pharmacol. 2024;15(NA). PMC11774878, F2
Pathway figure: EMT in TNBC metastasis
